L-proline biosynthesis in Bacillus cereus (strain ATCC 14579 / DSM 31 / CCUG 7414 / JCM 2152 / NBRC 15305 / NCIMB 9373 / NCTC 2599 / NRRL B-3711)

Class: Amino-acid biosynthesis

Sub-pathway: L-glutamate 5-semialdehyde from L-glutamate
Step 1 of 2: Glutamate 5-kinase, gene proB (BC_2975), UniProt Q81C10, EC 2.7.2.11
  L-glutamate + ATP = L-glutamyl 5-phosphate + ADP [RHEA:14877]
  Location: Cytoplasm
  Evidence for the pathway: by sequence model

Sub-pathway: L-glutamate 5-semialdehyde from L-ornithine
Step 1 of 1: Ornithine aminotransferase, gene rocD (BC_1149), UniProt Q81GP2, EC 2.6.1.13
  a 2-oxocarboxylate + L-ornithine = L-glutamate 5-semialdehyde + an L-alpha-amino acid [RHEA:13877]
  Cofactors: pyridoxal 5'-phosphate
  Location: Cytoplasm
  Evidence for the pathway: by sequence model
